# Syt12 (synaptotagmin XII)

Organism: Mus musculus
Source: PhosphoSitePlus regulatory sites

Modified sites with a known effect (1):
- S97 phosphorylation: GPPSRKGsLSIEDTF | process: neural plasticity | note: induction of hippocampal mossy-fiber LTP | PMID 23739973

Protein type: Membrane protein, integral; Vesicle
UniProt: Q920N7
